A KEGG ortholog group

## Reactions catalysed
- (R)-Lactate + 2 NAD+ + 2 Reduced ferredoxin <=> Pyruvate + 2 NADH + 2 Oxidized ferredoxin (R13049)
- (S)-Lactate + 2 NAD+ + 2 Reduced ferredoxin <=> Pyruvate + 2 NADH + 2 Oxidized ferredoxin (R13050)

## Pathways
- Pyruvate metabolism (map00620)
- Metabolic pathways (map01100)

This ortholog is lactate dehydrogenase (NAD+,ferredoxin) subunit LctB.
KEGG ortholog K26115
Symbol: lctB

## Cross-references
- COG: COG2086

## References
- Weghoff MC et al. A novel mode of lactate metabolism in strictly anaerobic bacteria. Environ Microbiol 17:670-7 (2015) doi:10.1111/1462-2920.12493
